MetaCyc pathway: reductive TCA cycle II

13 reactions in ModelSEED biochemistry, ordered through shared intermediates.

1. rxn00248 | (S)-malate:NAD+ oxidoreductase | NAD + L-Malate <=> NADH + Oxaloacetate + H+ | EC 1.1.1.299, 1.1.1.37; dG'0 5.6 +/- 1.1 kcal/mol (openTECR)
2. rxn00259 | (3S)-citryl-CoA oxaloacetate-lyase (acetyl-CoA-forming) | (3S)-Citryl-CoA <=> Acetyl-CoA + Oxaloacetate | EC 4.1.3.34; dG'0 3.3 +/- 0.5 kcal/mol (eQuilibrator)
3. rxn00285 | Succinate:CoA ligase (ADP-forming) | ATP + CoA + Succinate <=> ADP + Phosphate + Succinyl-CoA | EC 6.2.1.5; dG'0 0.8 +/- 0.0 kcal/mol (openTECR)
4. rxn00799 | (S)-malate hydro-lyase (fumarate-forming) | L-Malate <=> H2O + Fumarate | EC 4.2.1.2; dG'0 0.9 +/- 0.1 kcal/mol (openTECR)
5. rxn20745 | FRD | Fumarate + Menaquinols <=> Succinate + Menaquinones | EC 1.3.5.4
6. rxn00971 | Citrate:CoA ligase (ADP-forming) | ATP + CoA + Citrate <=> ADP + Phosphate + (3S)-Citryl-CoA | EC 6.2.1.18; dG'0 -1.7 +/- 0.5 kcal/mol (eQuilibrator)
7. rxn00974 | citrate hydro-lyase (cis-aconitate-forming) | Citrate <=> H2O + cis-Aconitate | EC 4.2.1.3, 4.2.1.4; dG'0 1.8 +/- 0.1 kcal/mol (openTECR)
8. rxn15280 | isocitrate hydro-lyase (cis-aconitate-forming) | D-threo-Isocitric acid <=> H2O + cis-Aconitate | EC 4.2.1.3; dG'0 0.4 +/- 0.1 kcal/mol (openTECR)
9. rxn20651 | pyruvate oxidoreductase | CoA + Pyruvate + Oxidized-ferredoxins <=> CO2 + Acetyl-CoA + H+ + Reduced-ferredoxins | EC 1.2.7.1
10. rxn20685 | R23-RXN.c | NAD + D-threo-Isocitric acid <=> NADH + H+ + Oxalosuccinate | EC 1.1.1.-; dG'0 6.4 +/- 0.3 kcal/mol (eQuilibrator)
11. rxn24940 | CFI | ADP + Phosphate + 2 H+ + Oxalosuccinate <=> H2O + ATP + CO2 + 2-Oxoglutarate | EC 6.4.1.7
12. rxn17399 | 2-oxoglutarate ferredoxin oxidoreductase | CoA + 2-Oxoglutarate + 2 Oxidized-ferredoxins <=> CO2 + H+ + Succinyl-CoA + 2 Reduced-ferredoxins | EC 1.2.7.3
13. rxn45876 | unnamed reaction | CoA + Pyruvate + 2 Oxidized-ferredoxins <=> CO2 + Acetyl-CoA + H+ + 2 Reduced-ferredoxins

Classes: Reductive TCA Cycles; Autotrophic CO2 Fixation; CO2 Fixation; C1 Compound Utilization and Assimilation; Degradation/Utilization/Assimilation